A KEGG ortholog group

Name of this ortholog: Casjensviridae exonuclease recombination-associated
KEGG ortholog K27369
